Automatic matches of the figure's words to Homo sapiens gene names (unchecked): SMC3, STAG1, STAG2, RAD21, E2F4, SMAD2, SMAD3, SMAD4, SKP2, BUB3, BUB1, PCNA, CDC25A, CDK2, CDK7, CDK1, CDC6, MYT1, E2F1, CDC7, DBF4, ORC3

Caption: Cell cycle pathway represented in KEGG [,]. Red stars mark genes down regulated following PAC treatment of NCI-H460 cells compared to vehicle treated cells based on global gene expression results. As illustrated, PAC alters expression of a large number of genes involved in all phases of cell cycle regulation, including the G1/S and G2/M transitions and DNA replication.
Paper: Cranberry Proanthocyanidins Mediate Growth Arrest of Lung Cancer Cells through Modulation of Gene Expression and Rapid Induction of Apoptosis. Laura A. Kresty, et al. Molecules. 2011 Mar;16(3):2375-2390. PMC6259838, F1
Pathway figure: Cell cycle pathway represented in KEGG [,]
